Organism: Homo sapiens
Source: CORUM
Cell line: human DU145, PC-3, H1299, and MCF-7 cancer cells, LNCaP human prostate cells
Purification: coimmunoprecipitation; far western blotting; western blot
Reference: PMID 11856738

Subunits (2):
- TGFB1I1 (transforming growth factor beta 1 induced transcript 1): Transforming growth factor beta-1-induced transcript 1 protein
- PTK2B (protein tyrosine kinase 2 beta): Protein-tyrosine kinase 2-beta

Complex: PTK2B-TGFB1I1 complex
The proline-rich tyrosine kinase 2 (Pyk2) was first identified as a key kinase linked to the MAP kinase and JNK signaling pathways that play important roles in cell growth and adhesion. The ARA55-interacting protein, Pyk2, represses the androgen receptor (AR) transactivation via inactivation of ARA55. This inactivation may result from the direct phosphorylation of ARA55 by Pyk2 at tyrosine 43, impairing the coactivator activity of ARA55 and/or sequestering ARA55 to reduce its interaction with AR (PMID: 11856738).
Synonyms: ARA55-PYK2 complex
Functions: protein tyrosine kinase activity; focal adhesion; negative regulation of androgen receptor signaling pathway; protein tyrosine kinase binding
Drugs: Lorlatinib impacts focal adhesion signaling and shows polypharmacology in ROS1+ lung cancer by targeting ROS1 and PYK2 (PMID: 37848034).
